Organism: Vibrio cholerae serotype O1 (strain ATCC 39315 / El Tor Inaba N16961)

Sub-pathway: D-glyceraldehyde 3-phosphate and glycerone phosphate from D-glucose
Step 2 of 4: Glucose-6-phosphate isomerase, gene pgi (VC_0374), UniProt Q9KUY4, EC 5.3.1.9
  alpha-D-glucose 6-phosphate = beta-D-fructose 6-phosphate [RHEA:11816]
  Location: Cytoplasm
  Function: Catalyzes the reversible isomerization of glucose-6-phosphate to fructose-6-phosphate.
  Evidence for the pathway: by sequence model
Step 3 of 4: ATP-dependent 6-phosphofructokinase, gene pfkA (VC_2689), UniProt Q9KNP2, EC 2.7.1.11
  beta-D-fructose 6-phosphate + ATP = beta-D-fructose 1,6-bisphosphate + ADP + H(+) [RHEA:16109]
  Cofactors: Mg(2+)
  Regulation: Allosterically activated by ADP and other diphosphonucleosides, and allosterically inhibited by phosphoenolpyruvate.
  Location: Cytoplasm
  Function: Catalyzes the phosphorylation of D-fructose 6-phosphate to fructose 1,6-bisphosphate by ATP, the first committing step of glycolysis.
  Evidence for the pathway: by sequence model

Sub-pathway: D-glyceraldehyde 3-phosphate from glycerone phosphate
Step 1 of 1: Triosephosphate isomerase, gene tpiA (VC_2670), UniProt Q9KNR1, EC 5.3.1.1
  D-glyceraldehyde 3-phosphate = dihydroxyacetone phosphate [RHEA:18585]
  Location: Cytoplasm
  Evidence for the pathway: by sequence model

Sub-pathway: pyruvate from D-glyceraldehyde 3-phosphate
Step 2 of 5: Phosphoglycerate kinase, gene pgk (VC_0477), UniProt P0C6Q3, EC 2.7.2.3
  (2R)-3-phosphoglycerate + ATP = (2R)-3-phospho-glyceroyl phosphate + ADP [RHEA:14801]
  Location: Cytoplasm
Step 3 of 5: 2,3-bisphosphoglycerate-independent phosphoglycerate mutase, gene gpmI (VC_0336), UniProt Q9KV22, EC 5.4.2.12
  (2R)-2-phosphoglycerate = (2R)-3-phosphoglycerate [RHEA:15901]
  Cofactors: Mn(2+)
  Function: Catalyzes the interconversion of 2-phosphoglycerate and 3-phosphoglycerate.
  Evidence for the pathway: by sequence model
Step 4 of 5: Enolase, gene eno (VC_2447), UniProt Q9KPC5, EC 4.2.1.11
  (2R)-2-phosphoglycerate = phosphoenolpyruvate + H2O [RHEA:10164]
  Cofactors: Mg(2+)
  Location: Cytoplasm. Secreted. Cell surface
  Function: Catalyzes the reversible conversion of 2-phosphoglycerate (2-PG) into phosphoenolpyruvate (PEP). It is essential for the degradation of carbohydrates via glycolysis.
  Evidence for the pathway: by sequence model

Pathway: glycolysis (carbohydrate degradation) in Vibrio cholerae serotype O1 (strain ATCC 39315 / El Tor Inaba N16961).
